Exchange/demand reaction in Geobacter sulfurreducens PCA
Subsystem of Published model iJS747, a genome-scale metabolic model of Geobacter sulfurreducens PCA. It holds 39 reactions.
The model file names no subsystems; reactions are grouped by the subsystem or pathway that their identifiers have in BiGG, VMH, KEGG or MetaCyc, so a group may be only a fragment of its pathway.

Boundary reactions, extracellular, both ways: ac; ca2; cd2; cit; cl; co2; cobalt2; cu2; fe2; fe3; for; fum; gly; glyclt; gthrd; gua; h; h2; h2o; h2s; hxan; k; mg2; mn2; mobd; n2; na1; nh4; ni2; no2; no3; oxa; pi; pyr; so4; succ; tsul; ura; zn2.